PsrA regulon
Saccharophagus degradans 2-40, RegPrecise 3

Biological process: Fatty acid degradation
Effector: Oleate
Regulator family: TetR
Regulator locus tag: Sde_1789
Regulog: PsrA - Oceanospirillales/Alteromonadales
Regulator type: Transcription factor
Regulation mode: repressor
Size: 3 genes in 2 operons
Method: comparative genomics reconstruction; positions are relative to the first gene's start codon

Regulated operons:
Operon acdH2
  Site: ATTTAAACGTTTGTTTTAAT at -162 (score 5.7)
  acdH2 (Sde_3132): Acyl-CoA dehydrogenase (EC 1.3.99.3)
Operon fadB-fadA
  Site: ATTCAAACAAGCGTTTGAAT at -90 (score 6.2)
  fadB (Sde_1605): Enoyl-CoA hydratase (EC 4.2.1.17) / Delta(3)-cis-delta(2)-trans-enoyl-CoA isomerase (EC 5.3.3.8) / 3-hydroxyacyl-CoA dehydrogenase (EC 1.1.1.35) / 3-hydroxybutyryl-CoA epimerase (EC 5.1.2.3)
  fadA (Sde_1606): 3-ketoacyl-CoA thiolase (EC 2.3.1.16) @ Acetyl-CoA acetyltransferase (EC 2.3.1.9)
